Small heat shock protein (HSP20)
Organism: Homo sapiens
Source: UniProt family, family

Members (9):
CRYAA, CRYAB, HSPB1, HSPB2, HSPB3, HSPB6, HSPB7, HSPB8, HSPB9